Curated chemical-gene interactions, Comparative Toxicogenomics Database
Organism: Homo sapiens

The compound results in decreased expression of protein:
- HIF1A (PMID 16499871)

Interactions in context:
- the compound inhibits the reaction [[cobaltous chloride co-treated with VEGFA protein] results in increased expression of HIF1A protein] (PMID 16499871)
- the compound inhibits the reaction [VEGFA protein results in increased expression of VEGFA mRNA] (PMID 16499871, 16499871)

Compound: ZM323881 (MeSH C478783)
